Protein tyrosine kinase signaling pathways are potential targets in lymphatic endothelial cells
Targeting lymphatic vessel functions through tyrosine kinases. Steven P Williams, et al. J Angiogenes Res. 2010;2:13-13. PMC2925338, F2

Protein tyrosine kinase signaling pathways are potential targets in lymphatic endothelial cells. Protein tyrosine kinases are a diverse group of proteins that act in different subcellular compartments of the cell. Outlined in the diagram are some examples of the types of signaling pathways involving tyrosine kinases: a) Receptor tyrosine kinases are expressed on the cell surface and bind their specific ligands. Ligand binding activates the intrinsic protein tyrosine kinase domain and triggers the signaling cascade. (For example VEGFR-3 signalling). b) Non-PTK cell surface receptors can be associated with cytoplasmic tyrosine kinases. The cytoplasmic tyrosine kinase may be brought into contact with the receptor by direct binding, an example of which is the JAK kinases. Alternatively, the PTK may be tethered to the plasma membrane allowing it to rapidly interact with the activated receptor. The Src family kinases act in this manner. c) Other cytosolic PTKs act downstream in the signaling pathway or more broadly throughout the cell. The c-Abl kinase is an example of a PTK with activity in various subcellular locations. d) In some circumstances, the intracellular domain of a receptor tyrosine kinase may be cleaved and translocate to the nucleus where it is able to phosphorylate different targets. (For example ErbB4 can signal in this manner). e) Nuclear associated tyrosine kinases are localized to the nucleus; their activity may be modulated in response to signaling pathways. (An example of this is the fyn-related kinase). The types of inhibitors that could be used to target each tyrosine kinase pathway are listed on the right of the figure.

Candidate Homo sapiens genes, from OCR of the figure and alias matching: ACP5, CD40LG, TRAF2, TRRAP, TDRD7, SCYL1, PTK2B, OMA1
